EC 1.2.1.101: L-tyrosine reductase

Class: Oxidoreductases (EC 1.-.-.-) > Acting on the aldehyde or oxo group of donors (EC 1.2.-.-) > With NAD(+) or NADP(+) as acceptor (EC 1.2.1.-)
Reaction catalysed:
- L-tyrosinal + AMP + diphosphate + NADP(+) = L-tyrosine + ATP + NADPH + H(+)
Rhea reactions: L-tyrosinal + AMP + diphosphate + NADP(+) = L-tyrosine + NADPH + ATP + H(+) (RHEA:57412)
Comments:
- The enzyme, characterized from the ascomycete fungus Aspergillus flavus, is specific for L-tyrosine.
- It contains three domains - an adenylation domain, a peptidyl-carrier protein (PCP) domain, and a reductase domain, and requires activation by attachment of a phosphopantetheinyl group.
- The enzyme activates its substrate to an adenylate form, followed by a transfer to the PCP domain.
- The resulting thioester is subsequently transferred to the reductase domain, where it is reduced to the aldehyde.
Cofactors recorded on its proteins: pantetheine 4'-phosphate (1)
Pathways recorded on its proteins:
- Secondary metabolite biosynthesis (3)

Swiss-Prot proteins (3 in 2 organisms):
- Aspergillus flavus (strain ATCC 200026 / FGSC A1120 / IAM 13836 / NRRL 3357 / JCM 12722 / SRRC 167): lnaA (B8NTZ9), lnaA (B8NWW5)
- Cladobotryum sp: FrzA (A0A7T8F1L4)
